A mathematical model


Rules and equations
- d(V)/dt = -(-i_Stim + i_Na + i_si + i_K + i_K1 + i_Kp + i_b) / C
- d(m)/dt = alpha_m * (1 - m) - beta_m * m
- d(h)/dt = alpha_h * (1 - h) - beta_h * h
- d(j)/dt = alpha_j * (1 - j) - beta_j * j
- d(d)/dt = alpha_d * (1 - d) - beta_d * d
- d(f)/dt = alpha_f * (1 - f) - beta_f * f
- d(X)/dt = alpha_X * (1 - X) - beta_X * X
- d(Cai)/dt = -0.0001 * i_si + 0.07 * (0.0001 - Cai)
- i_Stim = iStim_mag * heav(mod(t, period) - iStim_beg) * heav(iStim_beg + iStim_dur - mod(t, period))
- E_K1 = ln(Ko / Ki) * R * Temp / Fara
- E_Kp = E_K1
- E_K = ln((Ko + PR_NaK * Nao) / (Ki + PR_NaK * Nai)) * R * Temp / Fara
- E_si = 7.7 - 13.0287 * ln(Cai)
- alpha_m = 0.32 * (47.13 + V) / (1 - exp(-0.1 * (47.13 + V)))
- alpha_j = heav(-V - 40) * (-127140 * exp(0.2444 * V) - 3.474e-05 * exp(-0.04391 * V)) * (37.78 + V) / (1 + exp(0.311 * (79.23 + V)))
- alpha_h = heav(-V - 40) * 0.135 * exp(-0.147059 * (80 + V))
- alpha_K1 = 1.02 / (1 + exp(0.2385 * (-59.215 + V - E_K1)))
- alpha_f = 0.012 * exp(-0.008 * (28 + V)) / (1 + exp(0.15 * (28 + V)))
- alpha_d = 0.095 * exp(-0.01 * (-5 + V)) / (1 + exp(-0.072 * (-5 + V)))
- alpha_X = 0.0005 * exp(0.083 * (50 + V)) / (1 + exp(0.057 * (50 + V)))
- Xi = heav(V + 100) * 2.837 * (-1 + exp(0.04 * (77 + V))) / ((77 + V) * exp(0.04 * (35 + V)))
- beta_m = 0.08 * exp(-0.0909091 * V)
- beta_j = heav(-V - 40) * 0.1212 * exp(-0.01052 * V) / (1 + exp(-0.1378 * (40.14 + V))) + heav(V + 40) * 0.3 * exp(-2.535e-07 * V) / (1 + exp(-0.1 * (32 + V)))
- beta_h = heav(-V - 40) * (3.56 * exp(0.079 * V) + 310000 * exp(0.35 * V)) + heav(V + 40) * 1 / (0.13 * (1 + exp(-0.0900901 * (10.66 + V))))
- beta_f = 0.0065 * exp(-0.02 * (30 + V)) / (1 + exp(-0.2 * (30 + V)))
- Kp = 1 / (1 + exp(0.167224 * (7.488 - V)))
- beta_d = 0.07 * exp(-0.017 * (44 + V)) / (1 + exp(0.05 * (44 + V)))
- beta_K1 = (0.49124 * exp(0.08032 * (5.476 - E_K1 + V)) + exp(0.06175 * (V - (594.31 + E_K1)))) / (1 + exp(-0.5143 * (4.753 + V - E_K1)))
- K1_inf = alpha_K1 / (alpha_K1 + beta_K1)
- beta_X = 0.0013 * exp(-0.06 * (20 + V)) / (1 + exp(-0.04 * (20 + V)))
- g_K = g_Kmax * (0.185185 * Ko)^0.5
- g_K1 = 0.6047 * (0.185185 * Ko)^0.5
- i_Na = g_Na * m^3 * h * j * (V - E_Na)
- i_si = 0.09 * d * f * (V - E_si)
- i_K = g_K * X * Xi * (V - E_K)
- i_K1 = g_K1 * K1_inf * (V - E_K1)
- i_Kp = g_Kp * Kp * (V - E_Kp)
- i_b = g_b * (V - E_b)
- iapp = i_Stim
- ina = I_Na
- isi = i_si
- ik = i_K
- ik1 = i_K1
- ikp = i_Kp
- iktot = i_K + i_K1 + i_Kp

Functions
- max(x, y) = {x if x > y; otherwise y}
- min(x, y) = {x if x < y; otherwise y}
- heav(x) = {0 if x < 0; 1 if x > 0}

Parameters
R = 8314; Fara = 96484.6; Temp = 310; C = 1; V = -81; m = 0; h = 0.98; j = 0.99; d = 0; f = 1; X = 0; Cai = 0.0002
Nao = 140; Nai = 18; Ko = 5.4; Ki = 145; Cao = 1.8; g_Na = 23; g_Kmax = 0.282; g_Kp = 0.0183; g_bl = 0.03921; g_b = 0.03921; E_Na = 54.4; E_b = -59.87
E_b1 = -59.87; PR_NaK = 0.01833; period = 500; iStim_mag = 8; iStim_beg = 20; iStim_dur = 5

This is LR1_test.ode (SBML model, repository matthiaskoenig/sbmlutils).



XPP model
This model was converted from XPP ode format to SBML using sbmlutils-0.1.5a6.
# Luo-Rudy phase 1 kinetics for cardiac action potential # Ref: Luo CH, Rudy T. Circ Res 1991;68:1501-1526 # Ref: Wu SN, Chinese J Physiol 2004;47:15-22
#Constant: number R=8314.0, Fara=96484.6, Temp=310.0, C=1.0
# Initial values initial V=-81.0, m=0.0, h=0.98, j=0.99, d=0.0, f=1.0, X=0.0, Cai=0.0002
# Value sof the model parameters param Nao=140.0, Nai=18.0, Ko=5.4, Ki=145.0, Cao=1.8 param g_Na=23.0, g_Kmax=0.282, g_Kp=0.0183, g_bl=0.03921, g_b=0.03921 param E_Na=54.4, E_b=-59.87, E_b1=-59.87, PR_NaK=0.01833 param period=500, iStim_mag=8.0, iStim_beg=20.0, iStim_dur=5.0
# Stimulus i_Stim= iStim_mag*(heav(mod(t,period)-iStim_beg)*heav((iStim_beg+iStim_dur)-mod(t,period)))
# Expressions E_K1= (ln((Ko / Ki)) * R * Temp / Fara) E_Kp= E_K1 E_K= (ln(((Ko + (PR_NaK * Nao)) / (Ki + (PR_NaK * Nai)))) * R * Temp / Fara) E_si= (7.7 - (13.0287 * ln(Cai))) alpha_m= (0.32 * (47.13 + V) / (1.0 - exp( - (0.1 * (47.13 + V))))) alpha_j= heav(-V-40)*(( - (127140.0 * exp((0.2444 * V))) - (3.474E-5 * exp( - (0.04391 * V)))) * (37.78 + V) / (1.0 + exp((0.311 * (79.23 + V))))) alpha_h=heav(-V-40)*(0.135 * exp( - (0.14705882352941177 * (80.0 + V)))) alpha_K1= (1.02 / (1.0 + exp((0.2385 * (-59.215 + V - E_K1))))) alpha_f= (0.012 * exp( - (0.0080 * (28.0 + V))) / (1.0 + exp((0.15 * (28.0 + V))))) alpha_d= (0.095 * exp( - (0.01 * (-5.0 + V))) / (1.0 + exp( - (0.072 * (-5.0 + V))))) alpha_X= (5.0E-4 * exp((0.083 * (50.0 + V))) / (1.0 + exp((0.057 * (50.0 + V))))) Xi=heav(V+100)*((2.837 * (-1.0 + exp((0.04 * (77.0 + V)))) / ((77.0 + V) * exp((0.04 * (35.0 + V)))))) beta_m= (0.08 * exp( - (0.09090909090909091 * V))) beta_j= heav(-V-40)*((0.1212 * exp( - (0.01052 * V)) / (1.0 + exp( - (0.1378 * (40.14 + V)))))) + heav(V+40)*((0.3 * exp( - (2.535E-7 * V)) / (1.0 + exp( - (0.1 * (32.0 + V)))))) beta_h= heav(-V-40)*((((3.56 * exp((0.079 * V))) + (310000.0 * exp((0.35 * V)))))) + heav(V+40)*((1 / (0.13 * (1.0 + exp( - (0.0900900900900901 * (10.66 + V))))))) beta_f= (0.0065 * exp( - (0.02 * (30.0 + V))) / (1.0 + exp( - (0.2 * (30.0 + V))))) Kp= (1.0 / (1.0 + exp((0.16722408026755853 * (7.488 - V))))) beta_d= (0.07 * exp( - (0.017 * (44.0 + V))) / (1.0 + exp((0.05 * (44.0 + V))))) beta_K1= (((0.49124 * exp((0.08032 * (5.476 - E_K1 + V)))) + exp((0.06175 * (V - (594.31 + E_K1))))) / (1.0 + exp( - (0.5143 * (4.753 + V - E_K1))))) K1_inf= (alpha_K1 / (alpha_K1 + beta_K1)) beta_X= (0.0013 * exp( - (0.06 * (20.0 + V))) / (1.0 + exp( - (0.04 * (20.0 + V))))) g_K= (g_Kmax *(0.18518518518518517 * Ko)^0.5) g_K1= (0.6047 * (0.18518518518518517 * Ko)^0.5)
i_Na= (g_Na * m^3 * h * j * (V - E_Na)) i_si= (0.09 * d * f * (V - E_si)) i_K= (g_K * X * Xi * (V - E_K)) i_K1= (g_K1 * K1_inf * (V - E_K1)) i_Kp= (g_Kp * Kp * (V - E_Kp)) i_b= (g_b * (V - E_b))
# Differential equations V'= - ((-i_Stim + i_Na + i_si + i_K + i_K1 + i_Kp + i_b) / C) m'= ((alpha_m * (1.0 - m)) - (beta_m * m)) h'= ((alpha_h * (1.0 - h)) - (beta_h * h)) j'= ((alpha_j * (1.0 - j)) - (beta_j * j)) d'= ((alpha_d * (1.0 - d)) - (beta_d * d)) f'= ((alpha_f * (1.0 - f)) - (beta_f * f)) X'= ((alpha_X * (1.0 - X)) - (beta_X * X)) Cai'= ( - (1.0E-4 * i_si) + (0.07 * (1.0E-4 - Cai)))
aux iapp=i_Stim aux ina=I_Na aux isi=i_si aux ik=i_K aux ik1=i_K1 aux ikp=i_Kp aux iktot=i_K+i_K1+i_Kp
# Numerical and plotting parameters for xpp @ maxstor=1000000, total=1000, bounds=100000, total=2000, xp=t, yp=V, xlo=0, xhi=2000, ylo=-100, yhi=60 @ meth=Euler, dt=0.01
done
This file has been produced by sbmlutils.
Copyright © 2017 Matthias Koenig
Redistribution and use of any part of this model, with or without modification, are permitted provided that the following conditions are met:
Redistributions of this SBML file must retain the above copyright notice, this list of conditions and the following disclaimer.
Redistributions in a different form must reproduce the above copyright notice, this list of conditions and the following disclaimer in the documentation and/or other materials provided with the distribution.